Organism: Mus musculus

Ligands in cell-cell communication lists:
Progesterone (made or released through Hsd3b1): listed by CellChatDB v2; Progesterone signalling; non-protein signaling

Receptor: Catsper4+Catsperd+Chrne